MFHAS1 (Homo sapiens): relations recorded in Comparative Toxicogenomics Database
This database curates links between chemicals and genes. Its gene-to-gene pairs are inferred by rule, often only because both genes are linked to the same chemical, so the cited papers may not show a direct effect.

MFHAS1 has its expression controlled by NOG [PMID 27188386]; PIK3CA [PMID 20453058]; TP53 [PMID 19946333].
MFHAS1 is affected by 17beta-estradiol [PMID 19484750, 31614463]; 4,4'-sulfonyldiphenol [PMID 31601247]; Arsenic [PMID 25304211]; FR900359 [PMID 37730182]; S-(1,2-dichlorovinyl)-L-cysteine [PMID 35811015]; aflatoxin B1 [PMID 30157460]; all-trans-retinoic acid [PMID 33167477]; amiodarone [PMID 19774075]; aristolochic acid A [PMID 33212167]; benzo[a]pyrene [PMID 27901495]; benzo[a]pyrene diol epoxide I [PMID 19150397]; bisphenol A [PMID 31601247]; caffeine [PMID 35688186]; cyclosporin A [PMID 20106945, 25562108]; dorsomorphin [PMID 27188386]; methyl methanesulfonate [PMID 23649840]; methylmercury chloride [PMID 23179753, 26272509, 27188386]; nickel atom [PMID 24768652, 25583101]; paracetamol [PMID 22230336, 29067470]; potassium chromate [PMID 22714537]; quercetin [PMID 21632981]; sunitinib [PMID 31533062]; trichostatin A [PMID 26272509, 27188386]; triclosan [PMID 30510588]; valproic acid [PMID 23179753, 29154799].
MFHAS1 is affected by vorinostat [PMID 27188386].